EC 4.1.2.49: L-allo-threonine aldolase

Reaction catalysed:
- L-allo-threonine = acetaldehyde + glycine
Comments:
- This enzyme, characterized from the bacterium Aeromonas jandaei, is specific for L-allo-threonine and can not act on either L-threonine or L-serine.
- Different from EC 4.1.2.5 and EC 4.1.2.48.
- A previously listed enzyme with this name, EC 4.1.2.6, was deleted in 1971 after it was found to be identical to EC 2.1.2.1.
Class: Lyases (EC 4.-.-.-) > Carbon-carbon lyases (EC 4.1.-.-) > Aldehyde-lyases (EC 4.1.2.-)
Rhea reactions: L-allo-threonine = acetaldehyde + glycine (RHEA:26209)
Cofactors recorded on its proteins: pyridoxal 5'-phosphate (2)
Pathways recorded on its proteins:
- Amino-acid biosynthesis; glycine biosynthesis; glycine from L-serine (1)

Swiss-Prot proteins (2 in 2 organisms):
- Aeromonas jandaei: ltaA (O07051)
- Methanocaldococcus jannaschii (strain ATCC 43067 / DSM 2661 / JAL-1 / JCM 10045 / NBRC 100440) (Methanococcus jannaschii): glyA (Q58992)
